Regulon: IscR regulon
Organism: Erythrobacter sp. NAP1
Source: RegPrecise 3
Regulator type: Transcription factor
Regulation mode: activator (repressor)
Size: 10 genes in 1 operons
Method: comparative genomics reconstruction; positions are relative to the first gene's start codon
Biological process: Iron-sulfur cluster biogenesis
Effector: Iron-sulfur cluster redox state
Regulator family: Rrf2
Regulator locus tag: NAP1_13233
Regulog: IscR - Sphingomonadales

Regulated operons:
- iscR-sufB-ycjD-ELI_12765-sufC-NAP1_13258-sufD-sufS-sufT-sufA. Site: AAATCCGACTGATTCAGTCCGATTT at -61 (score 7.1). Genes: iscR (NAP1_13233): Iron-sulfur cluster regulator IscR; sufB (NAP1_13238): Iron-sulfur cluster assembly protein SufB; ycjD (NAP1_13243): Conserved hypothetical protein; ELI_12765 (NAP1_13248): Conserved hypothetical protein; sufC (NAP1_13253): Iron-sulfur cluster assembly ATPase protein SufC; NAP1_13258: Hypothetical protein; sufD (NAP1_13263): Iron-sulfur cluster assembly protein SufD; sufS (NAP1_13268): Cysteine desulfurases, SufS subfamily; sufT (NAP1_13273): Iron sulfur cluster assembly protein SufT; sufA (NAP1_13278): Iron binding protein SufA for iron-sulfur cluster assembly.
